SLX1A
Organism: Homo sapiens
Identifier: Q9BQ83
Protein name: Structure-specific endonuclease subunit SLX1

Regulation collected from pathway and interaction resources:
1. E2F4 (Transcription factor E2F4) regulates transcription of SLX1A [HTRIdb; PMID 17531812]
2. FOXP3 (Forkhead box protein P3) regulates transcription of SLX1A [HTRIdb; PMID 20554955]
3. Binding partners, no direction known: SLX4 [HINT, HPRD, IntAct, Lit-BM-17, SPIKE; PMID 19595721, 19596235, 19596236, 24012755, 23093618]

Intercellular roles and location: intracellular